Lhx1 (MGI:MGI:99783)
GO-CAM causal activity model. Organism: Mus musculus.

Annotated activities:
- Lhx1 acts causally upstream of or within cerebellar Purkinje cell differentiation (occurs in cerebellum) [PMID 17664423]
- Lhx1 acts causally upstream of or within forebrain regionalization [PMID 10529425]
- Lhx1 acts causally upstream of or within pattern specification process (occurs in metanephros) [PMID 15930111]
- Lhx1 acts causally upstream of or within anatomical structure formation involved in morphogenesis (results in formation of anatomical entity nephric duct) [PMID 15930111]
- Lhx1 acts causally upstream of or within somite rostral/caudal axis specification [PMID 11291865]
- Lhx1 acts causally upstream of or within endoderm formation (results in formation of anatomical entity definitive endoderm) [PMID 15355796]
- Lhx1 acts causally upstream of or within cerebellar Purkinje cell-granule cell precursor cell signaling (occurs in cerebellum) [PMID 17664423]
- Lhx1 acts causally upstream of or within anterior/posterior axis specification (occurs in embryo) [PMID 10529425]
- Lhx1 acts causally upstream of or within anatomical structure morphogenesis [PMID 15930111]
- Lhx1 acts causally upstream of or within regulation of gene expression (input Amot) [PMID 10328927]
- Lhx1 acts causally upstream of or within ectoderm formation (results in formation of anatomical entity embryo ectoderm) [PMID 10498685]
- Lhx1 acts causally upstream of or within cerebellum development (results in development of cerebellum) [PMID 17664423]
- Lhx1 acts causally upstream of or within primitive streak formation [PMID 11291865]
- Lhx1 acts causally upstream of or within kidney development (results in development of early nephron) [PMID 15930111]
- Lhx1 acts causally upstream of or within post-embryonic development [PMID 17664423]
- Lhx1 acts causally upstream of or within pattern specification process (occurs in extraembryonic visceral endoderm) [PMID 10498685]
- Lhx1 acts causally upstream of or within gastrulation with mouth forming second [PMID 15355796]
- Lhx1 acts causally upstream of or within head development (results in development of embryo) [PMID 10529425]
- Lhx1 acts causally upstream of or within embryonic pattern specification (occurs in embryo) [PMID 10529425]
- Lhx1 acts causally upstream of or within cell-cell signaling (occurs in cerebellum) [PMID 17664423]
- Lhx1 acts causally upstream of or within ureteric bud development (results in development of ureteric bud) [PMID 15930111]
- Lhx1 acts causally upstream of or within ureter morphogenesis [PMID 21731775]
- Lhx1 acts causally upstream of or within anatomical structure formation involved in morphogenesis (results in formation of anatomical entity primitive streak) [PMID 10498685]
- Lhx1 acts causally upstream of or within dorsal/ventral pattern formation (occurs in embryo mesoderm) [PMID 10498685]
- Lhx1 acts causally upstream of or within anterior/posterior pattern specification (occurs in epiblast) [PMID 10498685]
- Lhx1 acts causally upstream of or within urogenital system development (results in development of nephric duct) [PMID 15930111]
Other statements:
- Lhx1 (located in intracellular anatomical structure (part of motor neuron)) [PMID 10482234]
- Lhx1 (located in nucleus) [PMID 18076286]